Ligand: Mcam
Organism: Mus musculus
Protein name: Cell surface glycoprotein MUC18

Receptors in cell-cell communication lists:
Mcam (Cell surface glycoprotein MUC18): listed by Baccin 2020, ConnectomeDB2025; inferred from the human pair; membrane ligand; curators' verdict: correct; PMID 17982057